Curated chemical-gene interactions, Comparative Toxicogenomics Database
Organism: Lates calcarifer

The compound results in increased activity of protein:
- CYP1A (PMID 20739316)

Compound: Benzo(a)pyrene (MeSH D001564)
